Causal activity model. Organism: Saccharomyces cerevisiae S288C.

1. DNA ligase (ATP) activity, enabled by DNL4 [PMID 9242411, PMID 9271115]
   part of: maintenance of rDNA [PMID 20541983]

Gene products: DNL4

Model: DNA ligase 4 stabilizes rDNA